Organism: Homo sapiens

Regulation collected from pathway and interaction resources:
- AR (Androgen receptor) regulates transcription of [this gene product] [HTRIdb; PMID 20610535]
- FOXP3 (Forkhead box protein P3) regulates transcription of [this gene product] [HTRIdb; PMID 20554955]
- hsa-miR-143 targets the mRNA of [this gene product] [miRTarBase; PMID 33898446]
- hsa-miR-15a-3p targets the mRNA of [this gene product] [ncRDeathDB; PMID 22033921]
- hsa-miR-15a-5p targets the mRNA of [this gene product] [ncRDeathDB; PMID 22033921]
- hsa-miR-16-1* targets the mRNA of [this gene product] [ncRDeathDB; PMID 22033921]
- Binding partners, no direction known: APOA1 [HPRD, SPIKE; PMID 16169070]; CFTR [HINT, SPIKE; PMID 17110338, 26618866, 29924966, 17145710]; CHD3 [HPRD, SPIKE; PMID 16169070]; GABARAPL2 [HINT, SPIKE; PMID 17353931, 20562859, 17145710]; RPIA [HINT, IntAct; PMID 33961781, 25416956, 32296183]

Intercellular roles and location: intracellular

Target: PCMT1
Identifier: P22061
Protein name: Protein-L-isoaspartate(D-aspartate) O-methyltransferase